Reaction: 2-phospho-L-ascorbate + H2O = H(+) + L-ascorbate + phosphate
Mass and charge balanced.
Compounds:
- 2-phospho-L-ascorbate (MNXM1370747; seedM:cpd21906), C6H7O9P, charge -2, SMILES O=C1O[C@H]([C@@H](O)CO)C(=O)C1OP(=O)([O-])[O-]
- H2O (WATER; mnx:WATER), H2O, charge 0, SMILES [H]O[H]
- H(+) (MNXM1; mnx:PROTON), H, charge 1, SMILES [H+]
- L-ascorbate (MNXM727871; chebi:38290), C6H7O6, charge -1, SMILES O=C1O[C@H]([C@@H](O)CO)C([O-])=C1O
- phosphate (MNXM9; chebi:43474), HO4P, charge -2, SMILES [H]OP(=O)([O-])[O-]

The same reaction in each source database:
- ModelSEED: H2O + 2-phospho-L-ascorbate = Phosphate + L-Ascorbate + H+

Names: phosphoascorbate dephosphorylation; 2-PHOSPHOASCORBATE-DEPHOSPHORYLATION-RXN.c
EC numbers: 3.1.3.-
Source identifiers: ModelSEED rxn17401
MetaNetX MNXR197414
